3-oxo-1,1-diphenyltetrahydrooxazolo(3,4-a)pyrazine-7-carboxylic acid 4-fluorobenzylamide
Mus musculus, Comparative Toxicogenomics Database, MeSH C529493

Interactions in context:
- 3-oxo-1,1-diphenyltetrahydrooxazolo(3,4-a)pyrazine-7-carboxylic acid 4-fluorobenzylamide binds to and results in decreased activity of NPSR1 protein (PMID 21466221)
